Curated chemical-gene interactions, Comparative Toxicogenomics Database (part 2 of 8)
Organism: Homo sapiens

- [Estradiol co-treated with the compound] results in increased expression of ARPIN mRNA (PMID 21453500)
- [Estradiol co-treated with the compound] results in increased expression of ART3 mRNA (PMID 20660070)
- [the compound co-treated with Estradiol] results in increased expression of ART3 mRNA (PMID 17404688)
- [Estradiol co-treated with the compound] results in decreased expression of ASAP2 mRNA (PMID 20660070)
- [the compound co-treated with TGFB1 protein] results in increased expression of ASB2 mRNA (PMID 21768398)
- [Estradiol co-treated with the compound] results in decreased expression of ASPH mRNA (PMID 20660070)
- [Estradiol co-treated with the compound] results in decreased expression of ASPHD2 mRNA (PMID 20660070)
- [Estradiol co-treated with the compound] results in decreased expression of ASPN mRNA (PMID 20660070)
- [the compound co-treated with Estradiol] results in increased expression of ASRGL1 mRNA (PMID 17404688)
- [Estradiol co-treated with the compound] results in increased expression of ATAD2 mRNA (PMID 20660070)
- [the compound co-treated with Estradiol] results in increased expression of ATAD2 mRNA (PMID 17404688)
- Mifepristone inhibits the reaction [the compound results in increased expression of ATF3 mRNA] (PMID 15674352)
- [Estradiol co-treated with the compound] results in increased expression of ATP10A mRNA (PMID 20660070)
- [the compound co-treated with Estradiol] results in increased expression of ATP6V1A mRNA (PMID 17404688)
- [Estradiol co-treated with the compound] results in increased expression of ATP7B mRNA (PMID 20660070)
- [Estradiol co-treated with the compound] results in decreased expression of ATP8A2 mRNA (PMID 20660070)
- [Estradiol co-treated with the compound] results in decreased expression of ATP8B1 mRNA (PMID 20660070)
- [Estradiol co-treated with the compound] results in increased expression of AVPI1 mRNA (PMID 20660070)
- [Estradiol co-treated with the compound] results in decreased expression of AXIN2 mRNA (PMID 20660070)
- [Estradiol co-treated with the compound] results in decreased expression of BAALC mRNA (PMID 20660070)
- [Estradiol co-treated with the compound] results in increased expression of BAG5 mRNA (PMID 20660070)
- [Estradiol co-treated with the compound] results in increased expression of BAIAP2 mRNA (PMID 20660070)
- [Estradiol co-treated with the compound] results in decreased expression of BCAR3 mRNA (PMID 20660070)
- [Estradiol co-treated with the compound] results in increased expression of BCAT1 mRNA (PMID 20660070)
- [Estradiol co-treated with the compound] results in increased expression of BCAT2 mRNA (PMID 20660070)
- [Estradiol co-treated with the compound] results in decreased expression of BCL11A mRNA (PMID 20660070)
- [the compound co-treated with Estrogens, Conjugated (USP)] results in increased expression of BCL2 protein (PMID 15779298)
- [the compound co-treated with Estradiol] results in decreased expression of BDKRB1 mRNA (PMID 17404688)
- [Estradiol co-treated with the compound] results in decreased expression of BEND6 mRNA (PMID 20660070)
- [Estradiol co-treated with the compound] results in decreased expression of BHLHE41 mRNA (PMID 20660070)
- [the compound co-treated with Estradiol] results in decreased expression of BHLHE41 mRNA (PMID 17404688)
- [Estradiol co-treated with the compound] results in decreased expression of BIC mRNA (PMID 20660070)
- [Estradiol co-treated with the compound] results in decreased expression of BICD1 mRNA (PMID 20660070)
- [Estradiol co-treated with the compound] results in increased expression of BIRC3 mRNA (PMID 20660070)
- [Estradiol co-treated with the compound] results in decreased expression of BLM mRNA (PMID 21453500)
- [the compound co-treated with Estradiol] results in decreased expression of BMERB1 mRNA (PMID 17404688)
- 4-(2-aminoethyl)benzenesulfonylfluoride inhibits the reaction [[Estradiol co-treated with the compound] results in decreased expression of BMP2 mRNA] (PMID 20660070)
- BMP2 protein results in decreased abundance of the compound (PMID 20639315, 23313114)
- [Estradiol co-treated with the compound] results in decreased expression of BMP2 mRNA (PMID 20660070)
- N-(2(R)-2-(hydroxamidocarbonylmethyl)-4-methylpentanoyl)-L-tryptophan methylamide inhibits the reaction [[Estradiol co-treated with the compound] results in decreased expression of BMP2 mRNA] (PMID 20660070)
- NOG protein inhibits the reaction [BMP2 protein results in decreased abundance of the compound] (PMID 20639315)
- BMP6 protein inhibits the reaction [Colforsin results in increased secretion of the compound] (PMID 18936084)
- [Estradiol co-treated with the compound] results in decreased expression of BMP6 mRNA (PMID 20660070)
- FST protein inhibits the reaction [BMP6 protein inhibits the reaction [Colforsin results in increased secretion of the compound]] (PMID 18936084)
- BMP7 protein inhibits the reaction [[Estradiol co-treated with the compound] results in increased expression of IGFBP1 mRNA] (PMID 20085912)
- BMP7 protein inhibits the reaction [[Estradiol co-treated with the compound] results in increased secretion of IGFBP1 protein] (PMID 20085912)
- [Estradiol co-treated with the compound] results in decreased expression of BMP7 mRNA (PMID 20085912)
- [Estradiol co-treated with the compound] results in decreased expression of BPGM mRNA (PMID 20660070)
- [Estradiol co-treated with the compound] results in increased expression of BTBD3 mRNA (PMID 20660070)
- [Estradiol co-treated with the compound] results in increased expression of BTNL9 mRNA (PMID 20660070)
- [Estradiol co-treated with the compound] results in decreased expression of C1QTNF7 mRNA (PMID 20660070)
- [Estradiol co-treated with the compound] results in decreased expression of C2 mRNA (PMID 20660070)
- [Estradiol co-treated with the compound] results in decreased expression of C2CD4A mRNA (PMID 20660070)
- [Estradiol co-treated with the compound] results in decreased expression of CA12 mRNA (PMID 20660070)
- [Estradiol co-treated with the compound] results in decreased expression of CA2 mRNA (PMID 20660070)
- [the compound co-treated with Estradiol] results in decreased expression of CA2 mRNA (PMID 17404688)
- [the compound co-treated with Estradiol] results in decreased expression of CACNA1G mRNA (PMID 17404688)
- [Estradiol co-treated with the compound] results in decreased expression of CADM1 mRNA (PMID 20660070)
- [Estradiol co-treated with the compound] results in increased expression of CAMK2D mRNA (PMID 20660070)
- [Estradiol co-treated with the compound] results in decreased expression of CAMK2N1 mRNA (PMID 20660070)
- [Estradiol co-treated with the compound] results in increased expression of CAPN6 mRNA (PMID 20660070)
- [the compound co-treated with Estradiol] results in increased expression of CAPN6 mRNA (PMID 17404688)
- the compound inhibits the reaction [Cisplatin results in increased activity of CASP8 protein] (PMID 23482746)
- the compound inhibits the reaction [Cisplatin results in increased activity of CASP9 protein] (PMID 23482746)
- Mifepristone inhibits the reaction [the compound results in increased expression of CAV1 mRNA] (PMID 15674352)
- CAV3 mutant form inhibits the reaction [the compound results in decreased expression of GNAI3 protein] (PMID 19221014)
- CAV3 mutant form inhibits the reaction [the compound results in increased expression of GNAS protein] (PMID 19221014)
- [Estradiol co-treated with the compound] results in increased expression of CBR3 mRNA (PMID 20660070)
- [Estradiol co-treated with the compound] results in increased expression of CCDC3 mRNA (PMID 20660070)
- the compound inhibits the reaction [[Lipopolysaccharides co-treated with HMGB1 protein] results in increased expression of CCL2 protein] (PMID 22014880)
- [the compound co-treated with Estradiol] results in decreased expression of CCL5 mRNA (PMID 17404688)
- TGFB1 protein promotes the reaction [the compound results in increased expression of CCL5 mRNA] (PMID 21768398)
- [Estradiol co-treated with the compound] results in increased expression of CCN3 mRNA (PMID 20660070)
- [Estradiol co-treated with the compound] results in decreased expression of CCN5 mRNA (PMID 20660070)
- [the compound co-treated with Estradiol] results in decreased expression of CCN5 mRNA (PMID 17404688, 18692832)
- [Estradiol co-treated with the compound] results in decreased expression of CCNA1 mRNA (PMID 20660070)
- [the compound co-treated with Estradiol] results in increased expression of CCNA1 mRNA (PMID 17404688)
- [Estradiol co-treated with the compound] results in decreased expression of CCND1 mRNA (PMID 20660070)
- [Estradiol co-treated with the compound] results in decreased expression of CD24 mRNA (PMID 20660070)
- [the compound co-treated with TGFB1 protein] results in increased expression of CD38 mRNA (PMID 21768398)
- [the compound co-treated with Estradiol] results in increased expression of CD44 mRNA (PMID 20226447)
- [the compound co-treated with Estradiol] results in decreased expression of CD96 mRNA (PMID 17404688)
- [the compound co-treated with Estradiol] affects the expression of CDA mRNA (PMID 17404688)
- [Estradiol co-treated with the compound] results in increased expression of CDC14B mRNA (PMID 20660070)
- [the compound co-treated with Estradiol] results in increased expression of CDC14B mRNA (PMID 17404688)
- [the compound co-treated with Estradiol] results in decreased expression of CDH5 mRNA (PMID 17404688)
- [the compound co-treated with Estradiol] results in decreased expression of CDH6 mRNA (PMID 17404688)
- the compound promotes the reaction [CDK2 protein binds to CDKN1A protein] (PMID 18850315)
- the compound promotes the reaction [CDK2 protein binds to CDKN1B protein] (PMID 18850315)
- [Estradiol co-treated with the compound] results in increased expression of CDK5RAP2 mRNA (PMID 20660070)
- TP53 mutant form inhibits the reaction [the compound results in increased expression of CDKN1A mRNA] (PMID 18850315)
- TP53 mutant form inhibits the reaction [the compound results in increased expression of CDKN1A protein] (PMID 18850315)
- [Estradiol co-treated with the compound] results in increased expression of CDKN1B mRNA (PMID 22064387)
- FZR1 mutant form inhibits the reaction [the compound affects the localization of CDKN1B protein] (PMID 23029392)
- [the compound co-treated with Estradiol] results in increased expression of and results in increased stability of CDKN1B protein (PMID 23029392)
- TP53 mutant form inhibits the reaction [the compound results in increased expression of CDKN1B mRNA] (PMID 18850315)
- TP53 mutant form inhibits the reaction [the compound results in increased expression of CDKN1B protein] (PMID 18850315)
- [Estradiol co-treated with the compound] results in increased expression of CDKN1C mRNA (PMID 22064387)
- [Estradiol co-treated with the compound] results in decreased expression of CDKN2B mRNA (PMID 20660070)
- [the compound co-treated with Estradiol] results in decreased expression of CEACAM5 mRNA (PMID 17404688)
- [the compound co-treated with Estradiol] results in decreased expression of CEACAM6 mRNA (PMID 17404688)
- [Estradiol co-treated with the compound] results in increased expression of CEBPD mRNA (PMID 20660070)
- the compound inhibits the reaction [Estradiol results in increased expression of CEMIP mRNA] (PMID 21795739)
- [Estradiol co-treated with the compound] results in decreased expression of CENPV mRNA (PMID 20660070)
- [Estradiol co-treated with the compound] results in decreased expression of CEP131 mRNA (PMID 21453500)
- [Estradiol co-treated with the compound] results in decreased expression of CEP15 mRNA (PMID 21453500)
- [Estradiol co-treated with the compound] results in decreased expression of CERK mRNA (PMID 20660070)
- CFL1 protein affects the reaction [CGA protein results in increased secretion of the compound] (PMID 20610540)
- [the compound co-treated with Estradiol] results in decreased expression of CFTR mRNA (PMID 17404688)
- [3,4',5-trimethoxystilbene co-treated with CGA protein] results in increased secretion of the compound (PMID 19603415)
- butylbenzyl phthalate inhibits the reaction [CGA protein results in increased secretion of the compound] (PMID 25016925)
- [CGA protein affects the secretion of Cyclic AMP] which results in increased secretion of the compound (PMID 23071612)
- [CGA protein co-treated with FSHB protein] results in increased abundance of the compound (PMID 20926582)
- [CGA protein co-treated with FSHB protein] results in increased secretion of the compound (PMID 19228890)
- CGA protein results in increased secretion of the compound (PMID 19228890, 20610540, 25016925)
- DDT inhibits the reaction [CGA protein results in increased secretion of the compound] (PMID 33638691)
- decabromobiphenyl ether inhibits the reaction [CGA protein results in increased secretion of the compound] (PMID 31132478)
- Dibutyl Phthalate inhibits the reaction [CGA protein results in increased secretion of the compound] (PMID 25016925)
- Diethylhexyl Phthalate inhibits the reaction [CGA protein results in increased secretion of the compound] (PMID 25016925)
- fatostatin promotes the reaction [CGA protein results in increased secretion of the compound] (PMID 29366778)
- [Resveratrol analog co-treated with CGA protein] results in increased secretion of the compound (PMID 19603415)
- [Resveratrol co-treated with CGA protein] results in increased secretion of the compound (PMID 19603415)
- [T0901317 co-treated with fatostatin] promotes the reaction [CGA protein results in increased secretion of the compound] (PMID 29366778)
- T0901317 inhibits the reaction [[CGA protein co-treated with FSHB protein] results in increased abundance of the compound] (PMID 20926582)
- 2-(2-amino-3-methoxyphenyl)-4H-1-benzopyran-4-one inhibits the reaction [CGB3 protein results in increased chemical synthesis of the compound] (PMID 22875961)
- amitraz inhibits the reaction [CGB3 protein results in increased abundance of the compound] (PMID 16085667)
- Atrazine inhibits the reaction [CGB3 protein results in increased chemical synthesis of the compound] (PMID 19541795)
- Atrazine promotes the reaction [CGB3 protein results in increased abundance of the compound] (PMID 19368227)
- [C186 65 binds to and results in increased activity of F2R protein] inhibits the reaction [CGB3 protein results in increased chemical synthesis of the compound] (PMID 22207716)
- CGB3 protein affects the abundance of the compound (PMID 18191855)
- CGB3 protein results in increased abundance of the compound (PMID 16085667, 18832102, 19368227)
- CGB3 protein results in increased chemical synthesis of the compound (PMID 19541795, 22207716, 22429990)
- CX3CL1 protein promotes the reaction [CGB3 protein results in increased abundance of the compound] (PMID 18292196)
- Finasteride promotes the reaction [[Gonadotropins, Equine co-treated with CGB3 protein] results in increased abundance of the compound] (PMID 20437568)
- [Gonadotropins, Equine co-treated with CGB3 protein] results in increased abundance of the compound (PMID 20437568)
- [GYPGKF-NH(2) binds to and results in increased activity of F2RL3 protein] inhibits the reaction [CGB3 protein results in increased chemical synthesis of the compound] (PMID 22207716)
- [Hirudins binds to and results in decreased activity of F2 protein] promotes the reaction [CGB3 protein results in increased chemical synthesis of the compound] (PMID 22207716)
- Linuron promotes the reaction [CGB3 protein results in increased abundance of the compound] (PMID 19368227)
- [N3-cyclopropyl-7-((4-(1-methylethyl)phenyl)methyl)-7H-pyrrolo(3, 2-f)quinazoline-1,3-diamine binds to and results in decreased activity of F2R protein] promotes the reaction [CGB3 protein results in increased chemical synthesis of the compound] (PMID 22207716)
- PAPPA protein affects the reaction [CGB3 protein results in increased abundance of the compound] (PMID 20130263)
- Pentachlorophenol inhibits the reaction [CGB3 protein results in increased abundance of the compound] (PMID 19368227)
- the compound promotes the reaction [CGB3 protein results in increased expression of VEGFA mRNA] (PMID 18591213)
- triptolide inhibits the reaction [CGB3 protein results in increased abundance of the compound] (PMID 22592319)
- Yohimbine inhibits the reaction [amitraz inhibits the reaction [CGB3 protein results in increased abundance of the compound]] (PMID 16085667)
- [the compound co-treated with Estradiol] results in decreased expression of CHGA mRNA (PMID 17404688)
- [Estradiol co-treated with the compound] results in decreased expression of CHI3L1 mRNA (PMID 20660070)
- [Estradiol co-treated with the compound] results in decreased expression of CHN1 mRNA (PMID 20660070)
- [Estradiol co-treated with the compound] results in decreased expression of CHN2 mRNA (PMID 20660070)
- [the compound co-treated with Acetylcholine] results in decreased activity of [CHRNA4 protein binds to CHRNB2 protein] (PMID 11517245)
- [Estradiol co-treated with the compound] results in decreased expression of CHST15 mRNA (PMID 20660070)
- [the compound co-treated with Estradiol] results in increased expression of CHST7 mRNA (PMID 17404688)
- [Estradiol co-treated with the compound] results in increased expression of CHSY3 mRNA (PMID 20660070)
- [Estradiol co-treated with the compound] results in increased expression of CILP mRNA (PMID 20660070)
- [Estradiol co-treated with the compound] results in increased expression of CITED2 mRNA (PMID 20660070)
- [the compound co-treated with Estradiol] results in increased expression of CITED2 mRNA (PMID 17404688)
- [Estradiol co-treated with the compound] results in increased expression of CKB mRNA (PMID 20660070)
- [the compound co-treated with Estradiol] results in increased expression of CKB mRNA (PMID 17404688)
- [the compound co-treated with Estradiol] results in decreased expression of CKS1B protein (PMID 23029392)
- [the compound co-treated with Estradiol] results in decreased expression of CLCA4 mRNA (PMID 17404688)
- [the compound co-treated with Estradiol] results in increased expression of CLCN4 mRNA (PMID 17404688)
- [Estradiol co-treated with the compound] results in increased expression of CLDN1 mRNA (PMID 20660070)
- [Estradiol co-treated with the compound] results in increased expression of CLDN5 mRNA (PMID 20660070)
- [Estradiol co-treated with the compound] results in increased expression of CLDN8 mRNA (PMID 20660070)
- [Estradiol co-treated with the compound] results in decreased expression of CLEC2B mRNA (PMID 20660070)
- [the compound co-treated with Estradiol] results in increased expression of CLEC3B mRNA (PMID 20226447)
- [the compound co-treated with Estradiol] results in decreased expression of CLIC2 mRNA (PMID 17404688)
- [the compound co-treated with Estradiol] results in decreased expression of CLIC3 mRNA (PMID 17404688)
- [Estradiol co-treated with the compound] results in increased expression of CMBL mRNA (PMID 20660070)
- [Estradiol co-treated with the compound] results in decreased expression of CMPK2 mRNA (PMID 20660070)
- [Estradiol co-treated with the compound] results in decreased expression of CMTM3 mRNA (PMID 20660070)
- [Estradiol co-treated with the compound] results in decreased expression of CNIH3 mRNA (PMID 20660070)
- [the compound co-treated with Estradiol] results in decreased expression of CNIH3 mRNA (PMID 17404688)
- [Estradiol co-treated with the compound] results in decreased expression of CNOT7 mRNA (PMID 21453500)
- [the compound co-treated with Estradiol] results in increased expression of CNR1 mRNA (PMID 17404688)
- [Estradiol co-treated with the compound] results in decreased expression of CNTN1 mRNA (PMID 20660070)
- [Estradiol co-treated with the compound] results in decreased expression of CNTNAP3 mRNA (PMID 20660070)
- [the compound co-treated with Estradiol] results in decreased expression of COL11A1 mRNA (PMID 20226447)
- [the compound co-treated with Estradiol] results in increased expression of COL12A1 mRNA (PMID 20226447)
- [Estradiol co-treated with the compound] results in decreased expression of COL13A1 mRNA (PMID 20660070)
- [the compound co-treated with Estradiol] results in decreased expression of COL14A1 mRNA (PMID 20226447)
- [the compound co-treated with Estradiol] results in increased expression of COL15A1 mRNA (PMID 20226447)
- [the compound co-treated with Estradiol] results in decreased expression of COL16A1 mRNA (PMID 20226447)
- [Estradiol co-treated with the compound] results in increased expression of COL1A2 mRNA (PMID 20660070)
- Mifepristone inhibits the reaction [the compound affects the expression of CP mRNA] (PMID 22414680)
- [Estradiol co-treated with the compound] results in increased expression of CPEB2 mRNA (PMID 20660070)
- [Estradiol co-treated with the compound] results in decreased expression of CPM mRNA (PMID 20660070)
- CPQ gene SNP affects the susceptibility to the compound (PMID 25622337)
- [the compound co-treated with Estradiol] results in decreased expression of CPZ mRNA (PMID 17404688)
- [the compound co-treated with Estradiol] results in decreased expression of CRABP2 mRNA (PMID 17404688)
- [Estradiol co-treated with the compound] results in increased expression of CREG1 mRNA (PMID 20660070)
- CRH protein inhibits the reaction [Go 6976 results in increased abundance of the compound] (PMID 17170093)
- CRH protein results in decreased abundance of the compound (PMID 17170093)
- the compound promotes the reaction [CRHR1 protein binds to and results in increased activity of CRH protein] (PMID 20702571)
- the compound promotes the reaction [[CRHR1 protein binds to and results in increased activity of CRH protein] which results in increased abundance of Cyclic AMP] (PMID 20702571)
- [the compound co-treated with Estradiol] results in increased expression of CRISPLD2 mRNA (PMID 17404688)
- [the compound co-treated with Estradiol] results in increased expression of CRLF1 mRNA (PMID 17404688)
- [Estradiol co-treated with the compound] results in decreased expression of CRTAM mRNA (PMID 20660070)
- [the compound co-treated with Estradiol] results in increased expression of CRYAB mRNA (PMID 17404688)
- [the compound co-treated with Estradiol] results in increased expression of CSF2RA mRNA (PMID 17404688)
- [the compound co-treated with Estradiol] results in increased expression of CSF3 mRNA (PMID 17404688)
- [Estradiol co-treated with the compound] results in increased expression of CSMD2 mRNA (PMID 21453500)
- [Estradiol co-treated with the compound] results in decreased expression of CST4 mRNA (PMID 20660070)
- [the compound co-treated with Estradiol] results in decreased expression of CTBP1 mRNA (PMID 17404688)
- [Estradiol co-treated with the compound] results in increased expression of CTNNA2 mRNA (PMID 20660070)
- [Estradiol co-treated with the compound] results in decreased expression of CTSH mRNA (PMID 20660070)
- [Estradiol co-treated with the compound] results in decreased expression of CTSV mRNA (PMID 20660070)
- [the compound co-treated with Estradiol] results in decreased expression of CTSW mRNA (PMID 17404688)
- [the compound co-treated with Estradiol] results in increased expression of CUX2 mRNA (PMID 17404688)
- [Estradiol co-treated with the compound] results in decreased expression of CXADRP1 mRNA (PMID 20660070)
- [the compound co-treated with Estradiol] results in increased expression of CXCL10 mRNA (PMID 17404688)
- [the compound co-treated with Estradiol] results in increased expression of CXCL11 mRNA (PMID 17404688)
- [Estradiol co-treated with the compound] results in decreased expression of CXCL12 mRNA (PMID 20660070)
- [Estradiol co-treated with the compound] results in decreased expression of CXCL14 mRNA (PMID 20660070)
- [the compound co-treated with Estradiol] results in decreased expression of CXCL14 mRNA (PMID 17404688)
- the compound promotes the reaction [PGR protein results in increased expression of CXCL14 mRNA] (PMID 19903701)
- CXCL8 protein results in increased secretion of the compound (PMID 15780010)
- [Estradiol co-treated with the compound] results in decreased expression of CXCL8 mRNA (PMID 20660070)
- Mifepristone inhibits the reaction [the compound inhibits the reaction [[Estradiol co-treated with TNF protein] results in increased expression of CXCL8 mRNA]] (PMID 15866594)
- the compound inhibits the reaction [[Estradiol co-treated with TNF protein] results in increased expression of CXCL8 mRNA] (PMID 15866594)
- the compound inhibits the reaction [[Estradiol co-treated with TNF protein] results in increased expression of CXCL8 protein] (PMID 15866594)
- the compound inhibits the reaction [[Lipopolysaccharides co-treated with HMGB1 protein] results in increased expression of CXCL8 protein] (PMID 22014880)
- the compound inhibits the reaction [Lipopolysaccharides results in increased expression of CXCL8 mRNA] (PMID 22314502)
- the compound inhibits the reaction [Lipopolysaccharides results in increased expression of CXCL8 protein] (PMID 22314502)
- [Proteoglycans co-treated with the compound] inhibits the reaction [Lipopolysaccharides results in increased expression of CXCL8 mRNA] (PMID 22314502)
- [Proteoglycans co-treated with the compound] inhibits the reaction [Lipopolysaccharides results in increased expression of CXCL8 protein] (PMID 22314502)
- [the compound co-treated with Estradiol] results in increased expression of CXCL9 mRNA (PMID 18692832)
- [Estradiol co-treated with the compound] results in decreased expression of CXCR4 mRNA (PMID 20660070)
- [Estradiol co-treated with the compound] results in increased expression of CYB5A mRNA (PMID 20660070)
- [Estradiol co-treated with the compound] results in decreased expression of CYFIP2 mRNA (PMID 20660070)
- CYP11A1 protein affects the abundance of the compound (PMID 11502818)
- CYP11A1 protein affects the chemical synthesis of the compound (PMID 15819722)
- [abiraterone results in decreased activity of CYP17A1 protein] which results in decreased hydroxylation of the compound (PMID 29100959)
- [[abiraterone results in decreased activity of CYP17A1 protein] which results in decreased hydroxylation of the compound] which results in increased chemical synthesis of 17-alpha-Hydroxyprogesterone (PMID 29100959)
- CYP17A1 protein affects the metabolism of the compound (PMID 16030167, 16054388)
- CYP17A1 protein binds to and affects the metabolism of the compound (PMID 14522586)
- CYP17A1 protein results in increased hydroxylation of the compound (PMID 15562394, 17194026, 29100959)
- [CYP17A1 protein results in increased hydroxylation of the compound] which results in increased chemical synthesis of 16-hydroxyprogesterone (PMID 17194026)
- [CYP17A1 protein results in increased hydroxylation of the compound] which results in increased chemical synthesis of 17-alpha-Hydroxyprogesterone (PMID 17194026, 29100959)
- Duloxetine Hydrochloride inhibits the reaction [CYP17A1 protein results in increased hydroxylation of the compound] (PMID 29100959)
- Duloxetine Hydrochloride inhibits the reaction [[CYP17A1 protein results in increased hydroxylation of the compound] which results in increased chemical synthesis of 17-alpha-Hydroxyprogesterone] (PMID 29100959)

Compound: Progesterone (MeSH D011374)
